Ubiquinone Q2
Mus musculus, Comparative Toxicogenomics Database, MeSH C025204

Effects on cell and tissue processes:
- Ubiquinone Q2 inhibits the reaction [[1,4-anthraquinone analog co-treated with Calcium] affects mitochondrial calcium ion homeostasis], in Liver, Mitochondria (PMID 17912452)
